Pathway: GMP biosynthesis
Organism: Schizosaccharomyces pombe (strain 972 / ATCC 24843) (Fission yeast)

Class: Purine metabolism

Sub-pathway: GMP from XMP (L-Gln route)
Step 1 of 1: GMP synthase [glutamine-hydrolyzing], gene gua2, UniProt Q9P772, EC 6.3.5.2
  XMP + L-glutamine + ATP + H2O = GMP + L-glutamate + AMP + diphosphate + 2 H(+) [RHEA:11680]
  Cofactors: Mg(2+)
  Location: Cytoplasm, cytosol
  Evidence for the pathway: by similarity
